kanamycin D (cpd24199) in ModelSEED biochemistry

formula C18H38N3O12, charge 3, mass 485.0; SMILES [NH3+]C[C@H]1O[C@H](O[C@H]2[C@H](O)[C@@H](O[C@H]3O[C@H](CO)[C@@H](O)[C@H](O)[C@H]3O)[C@H]([NH3+])C[C@@H]2[NH3+])[C@H](O)[C@@H](O)[C@@H]1O; InChIKey NZCOZAMBHLSNDW-HNDNCJINSA-Q

Synonyms: (1S,2S,3R,4S,6R)-4,6-diazaniumyl-3-[(6-azaniumyl-6-deoxy-alpha-D-glucopyranosyl)oxy]-2-hydroxycyclohexyl alpha-D-glucopyranoside

MetaCyc CPD-14138; ChEBI 72947

Formed in:
- H2O [inside] + ATP [inside] + kanamycin D [inside] => ADP [inside] + Phosphate [inside] + H+ [inside] + kanamycin D [outside] (rxn18792, EC 3.6.3.44)
- UDP-glucose + 2'-deamino-2'-hydroxyneamine <=> UDP + H+ + kanamycin D (rxn23421, EC 2.4.1.-)